Reaction: 2 nitric oxide + Oxidized flavodoxin + 2 L-citrulline + 2 H2O = 2 N(omega)-hydroxy-L-arginine + Reduced flavodoxin + 2 O2
Not balanced or not checked.

The same reaction in each source database:
- KEGG: 2 N(omega)-Hydroxyarginine + Reduced flavodoxin + 2 Oxygen <=> 2 L-Citrulline + 2 Nitric oxide + Oxidized flavodoxin + 2 H2O

Names: nitric-oxide synthase (flavodoxin)
EC numbers: 1.14.14.47 (nitric-oxide synthase (flavodoxin))
Source identifiers: KEGG R11713
MetaNetX MNXR163450
